EC 1.11.1.20: prostamide/prostaglandin F2alpha synthase (BRENDA)
Synonyms: PGF prostamide F synthase, Pmpgfs, prostaglandin F ethanolamide synthase, prostamide F synthase, prostamide/PGF synthase, prostamide/prostaglandin F synthase
BRENDA pathways: arachidonic acid metabolism; non-pathway related
MetaCyc pathways: C20 prostanoid biosynthesis; arachidonate metabolites biosynthesis; di-homo-gamma-linolenate metabolites biosynthesis; icosapentaenoate metabolites biosynthesis

Protein:
- Mus musculus, Rattus norvegicus [Yoshikawa 2011, Urquhart 2015, Silvestri 2013, Woodward 2013, Iwasa 2014, Bertrand 2021]
- PRXL2B (A9CQL8); Sus scrofa [Moriuchi 2008]
- Prxl2b (Q9DB60); Mus musculus [Moriuchi 2008]

Natural substrates and products:
- prostaglandin H2 + reduced thioredoxin -> prostaglandin F2alpha + oxidized thioredoxin; Mus musculus [Bertrand 2021]
- prostamide F2alpha + oxidized thioredoxin -> prostamide H2 + reduced thioredoxin; Mus musculus [Silvestri 2013, Woodward 2013]
- prostamide H2 + reduced thioredoxin -> prostamide F2alpha + oxidized thioredoxin; Rattus norvegicus, Mus musculus [Urquhart 2015, Bertrand 2021]
- thioredoxin + (5Z)-N-(2-hydroxyethyl)-7-[(1R,4S,5R,6R)-6-[(1E,3S)-3-hydroxyoct-1-en-1-yl]-2,3-dioxabicyclo[2.2.1]hept-5-yl]hept-5-enamide -> thioredoxin disulfide + (5Z,9alpha,11alpha,13E,15S)-9,11,15-trihydroxy-N-(2-hydroxyethyl)prosta-5,13-dien-1-amide ((5Z)-N-(2-hydroxyethyl)-7-[(1R,4S,5R,6R)-6-[(1E,3S)-3-hydroxyoct-1-en-1-yl]-2,3-dioxabicyclo[2.2.1]hept-5-yl]hept-5-enamide i.e. prostamide H2. The product of the reaction prostamide F2alpha is a COX-2-catalyzed metabolite of arachidonoyl ethanolamide that induces important pharmacological actions via interaction with a putative prostamide receptor; product: (5Z,9alpha,11alpha,13E,15S)-9,11,15-trihydroxy-N-(2-hydroxyethyl)prosta-5,13-dien-1-amide i.e. prostamide F2alpha); Mus musculus [Yoshikawa 2011]
- thioredoxin + (5Z,9alpha,11alpha,13E,15S)-9,11-epidioxy-15-hydroxy-prosta-5,13-dienoate -> thioredoxin disulfide + (5Z,9alpha,11alpha,13E,15S)-9,11,15-trihydroxyprosta-5,13-dienoate ((5Z,9alpha,11alpha,13E,15S)-9,11-epidioxy-15-hydroxy-prosta-5,13-dienoate i.e. prostaglandin H2. The product of the reaction prostaglandin F2alpha induces luteolysis in the estrous cycle and plays essential roles in parturition with its strong uterine contractile actions and has vasoconstriction and bronchoconstriction activities. PGF2alpha exerts these biological functions by binding to the FP receptor, a G-protein-coupled receptor that signals through Gq-mediated increases in intracellular calcium; product: (5Z,9alpha,11alpha,13E,15S)-9,11,15-trihydroxyprosta-5,13-dienoate i.e. prostaglandin F2alpha); Mus musculus [Yoshikawa 2011]
- thioredoxin + (5Z,9alpha,11alpha,13E,15S)-9,11-epidioxy-15-hydroxy-prosta-5,13-dienoate -> thioredoxin disulfide + (5Z,9alpha,11alpha,13E,15S)-9,11,15-trihydroxyprosta-5,13-dienoate (i.e. prostamide H2); Mus musculus [Iwasa 2014]
- thioredoxin + prostaglandin H2 -> thioredoxin disulfide + prostaglandin F2alpha; Mus musculus [Yoshikawa 2011]
- thioredoxin + prostamide H2 -> thioredoxin disulfide + prostamide F2alpha; Mus musculus [Yoshikawa 2011]

Substrates and products:
- neither prostaglandin E2 nor prostamide D2 serve as a substrate even at the concentration of 1.5 mM; Mus musculus [Moriuchi 2008]
- prostaglandin D2 and prostaglandin E2 are not reduced; Mus musculus [Moriuchi 2008]
- the recombinant enzyme requires thioredoxin as a reducing equivalent donor more efficiently than NADPH, NADH, or GSH; Mus musculus [Moriuchi 2008]
- thioredoxin + (5Z)-N-(2-hydroxyethyl)-7-[(1R,4S,5R,6R)-6-[(1E,3S)-3-hydroxyoct-1-en-1-yl]-2,3-dioxabicyclo[2.2.1]hept-5-yl]hept-5-enamide -> thioredoxin disulfide + (5Z,9alpha,11alpha,13E,15S)-9,11,15-trihydroxy-N-(2-hydroxyethyl)prosta-5,13-dien-1-amide ((5Z)-N-(2-hydroxyethyl)-7-[(1R,4S,5R,6R)-6-[(1E,3S)-3-hydroxyoct-1-en-1-yl]-2,3-dioxabicyclo[2.2.1]hept-5-yl]hept-5-enamide i.e. prostamide H2. Prostaglandin H2 and prostamide H2 are the best substrates; product: (5Z,9alpha,11alpha,13E,15S)-9,11,15-trihydroxy-N-(2-hydroxyethyl)prosta-5,13-dien-1-amide i.e. prostamide F2alpha); Mus musculus [Moriuchi 2008]
- thioredoxin + (5Z)-N-(2-hydroxyethyl)-7-[(1R,4S,5R,6R)-6-[(1E,3S)-3-hydroxyoct-1-en-1-yl]-2,3-dioxabicyclo[2.2.1]hept-5-yl]hept-5-enamide -> thioredoxin disulfide + (5Z,9alpha,11alpha,13E,15S)-9,11,15-trihydroxy-N-(2-hydroxyethyl)prosta-5,13-dien-1-amide ((5Z)-N-(2-hydroxyethyl)-7-[(1R,4S,5R,6R)-6-[(1E,3S)-3-hydroxyoct-1-en-1-yl]-2,3-dioxabicyclo[2.2.1]hept-5-yl]hept-5-enamide i.e. prostamide H2; product: (5Z,9alpha,11alpha,13E,15S)-9,11,15-trihydroxy-N-(2-hydroxyethyl)prosta-5,13-dien-1-amide i.e. prostamide F2alpha); Sus scrofa [Moriuchi 2008]
- thioredoxin + (5Z,9alpha,11alpha,13E,15S)-9,11-epidioxy-15-hydroxy-prosta-5,13-dienoate -> thioredoxin disulfide + (5Z,9alpha,11alpha,13E,15S)-9,11,15-trihydroxyprosta-5,13-dienoate ((5Z,9alpha,11alpha,13E,15S)-9,11-epidioxy-15-hydroxy-prosta-5,13-dienoate i.e. grostaglandin H2; product: (5Z,9alpha,11alpha,13E,15S)-9,11,15-trihydroxyprosta-5,13-dienoate i.e. prostaglandin F2alpha); Sus scrofa [Moriuchi 2008]
- thioredoxin + (5Z,9alpha,11alpha,13E,15S)-9,11-epidioxy-15-hydroxy-prosta-5,13-dienoate -> thioredoxin disulfide + (5Z,9alpha,11alpha,13E,15S)-9,11,15-trihydroxyprosta-5,13-dienoate ((5Z,9alpha,11alpha,13E,15S)-9,11-epidioxy-15-hydroxy-prosta-5,13-dienoate i.e. prostaglandin H2. Prostaglandin H2 and prostamide H2 are the best substrates. Cys44 is essential for the catalytic activity of prostamide/PGF synthase; product: (5Z,9alpha,11alpha,13E,15S)-9,11,15-trihydroxyprosta-5,13-dienoate i.e. prostaglandin F2alpha); Mus musculus [Moriuchi 2008]
- thioredoxin + cumene hydroperoxide -> thioredoxin disulfide + ?; Mus musculus [Moriuchi 2008]
- thioredoxin + cumene hydroperoxide -> thioredoxin disulfide + H2O + 2-phenylpropan-2-ol; Mus musculus [Moriuchi 2008]
- thioredoxin + H2O2 -> thioredoxin disulfide + 2 H2O; Mus musculus [Moriuchi 2008]
- thioredoxin + H2O2 -> thioredoxin disulfide + ?; Mus musculus [Moriuchi 2008]
- thioredoxin + prostaglandin H2 -> thioredoxin disulfide + prostaglandin F2alpha (prostaglandin H2 is one of the best substrates); Mus musculus [Moriuchi 2008]
- thioredoxin + prostamide H2 -> thioredoxin disulfide + prostamide F2alpha (prostamide H2 is one of the best substrates); Mus musculus [Moriuchi 2008]
- thioredoxin + t-butyl hydroperoxide -> thioredoxin disulfide + ?; Mus musculus [Moriuchi 2008]
- thioredoxin + tert-butyl hydroperoxide -> thioredoxin disulfide + H2O + tert-butanol; Mus musculus [Moriuchi 2008]

Cofactors:
- thioredoxin; Mus musculus [Moriuchi 2008, Yoshikawa 2011]

Metals and ions:
- (NH4)2SO4 (1.5 M, stimulates about 4fold); Mus musculus [Moriuchi 2008]

Activators (+):
- (NH4)2SO4 (stimulates); Sus scrofa [Moriuchi 2008]
- ammonium sulfate (the activity of the purified recombinant enzyme is stimulated about 4fold by 1.5 M ammonium sulfate); Mus musculus [Moriuchi 2008]

Inhibitors (-):
- bimatoprost; Mus musculus [Woodward 2013]
- cumene hydroperoxide (competitive inhibition of prostamide F synthase activity); Mus musculus [Moriuchi 2008]

KM:
- 0.001 mM for thioredoxin (pH 7.0, 24°C); Mus musculus [Moriuchi 2008]
- 0.0069 mM for (5Z,9alpha,11alpha,13E,15S)-9,11-epidioxy-15-hydroxy-prosta-5,13-dienoate (pH 7.0, 24°C, i.e. prostaglandin H2); Mus musculus [Moriuchi 2008]
- 0.0069 mM for H2O2 (in 0.1 M KPB (pH 7.0), at 24°C); Mus musculus [Moriuchi 2008]
- 0.0069 mM for prostaglandin H2 (in 0.1 M KPB (pH 7.0), at 24°C); Mus musculus [Moriuchi 2008]
- 0.007 mM for (5Z,9alpha,11alpha,13E,15S)-9,11-epidioxy-15-hydroxy-prosta-5,13-dienoate (i.e. prostaglandin H2, pH 7.0, 24°C); Sus scrofa [Moriuchi 2008]
- 0.0076 mM for (5Z)-N-(2-hydroxyethyl)-7-[(1R,4S,5R,6R)-6-[(1E,3S)-3-hydroxyoct-1-en-1-yl]-2,3-dioxabicyclo[2.2.1]hept-5-yl]hept-5-enamide (pH 7.0, 24°C, i.e. prostamide H2); Mus musculus [Moriuchi 2008]
- 0.0076 mM for prostamide H2 (in 0.1 M KPB (pH 7.0), at 24°C); Mus musculus [Moriuchi 2008]
- 0.014 mM for (5Z)-N-(2-hydroxyethyl)-7-[(1R,4S,5R,6R)-6-[(1E,3S)-3-hydroxyoct-1-en-1-yl]-2,3-dioxabicyclo[2.2.1]hept-5-yl]hept-5-enamide (i.e. prostamide H2, pH 7.0, 24°C); Sus scrofa [Moriuchi 2008]
- 0.026 mM for cumene hydroperoxide (in 0.1 M KPB (pH 7.0), at 24°C); Mus musculus [Moriuchi 2008]
- 0.026 mM for cumene hydroperoxide (pH 7.0, 24°C); Mus musculus [Moriuchi 2008]
- 0.4 mM for t-butyl hydroperoxide (in 0.1 M KPB (pH 7.0), at 24°C); Mus musculus [Moriuchi 2008]
- 0.4 mM for tert-butyl hydroperoxide (pH 7.0, 24°C); Mus musculus [Moriuchi 2008]
- 1.6 mM for H2O2 (pH 7.0, 24°C); Mus musculus [Moriuchi 2008]

kcat:
- 0.001 s-1 for thioredoxin (in 0.1 M KPB (pH 7.0), at 24°C); Mus musculus [Moriuchi 2008]
- 0.09 s-1 for (5Z)-N-(2-hydroxyethyl)-7-[(1R,4S,5R,6R)-6-[(1E,3S)-3-hydroxyoct-1-en-1-yl]-2,3-dioxabicyclo[2.2.1]hept-5-yl]hept-5-enamide (pH 7.0, 24°C, i.e. prostamide H2); Mus musculus [Moriuchi 2008]
- 0.09 s-1 for prostamide H2 (in 0.1 M KPB (pH 7.0), at 24°C); Mus musculus [Moriuchi 2008]
- 0.09 s-1 for t-butyl hydroperoxide (in 0.1 M KPB (pH 7.0), at 24°C); Mus musculus [Moriuchi 2008]
- 0.09 s-1 for tert-butyl hydroperoxide (pH 7.0, 24°C); Mus musculus [Moriuchi 2008]
- 0.1 s-1 for cumene hydroperoxide (in 0.1 M KPB (pH 7.0), at 24°C); Mus musculus [Moriuchi 2008]
- 0.1 s-1 for cumene hydroperoxide (pH 7.0, 24°C); Mus musculus [Moriuchi 2008]
- 0.1 s-1 for H2O2 (in 0.1 M KPB (pH 7.0), at 24°C); Mus musculus [Moriuchi 2008]
- 0.1 s-1 for H2O2 (pH 7.0, 24°C); Mus musculus [Moriuchi 2008]
- 0.25 s-1 for (5Z,9alpha,11alpha,13E,15S)-9,11-epidioxy-15-hydroxy-prosta-5,13-dienoate (pH 7.0, 24°C, i.e. prostaglandin H2); Mus musculus [Moriuchi 2008]
- 0.25 s-1 for prostaglandin H2 (in 0.1 M KPB (pH 7.0), at 24°C); Mus musculus [Moriuchi 2008]

kcat/KM:
- 0.003 mM-1 s-1 for H2O2 (in 0.1 M KPB (pH 7.0), at 24°C); Mus musculus [Moriuchi 2008]
- 0.22 mM-1 s-1 for t-butyl hydroperoxide (in 0.1 M KPB (pH 7.0), at 24°C); Mus musculus [Moriuchi 2008]
- 11.88 mM-1 s-1 for prostamide H2 (in 0.1 M KPB (pH 7.0), at 24°C); Mus musculus [Moriuchi 2008]
- 3.9 mM-1 s-1 for cumene hydroperoxide (in 0.1 M KPB (pH 7.0), at 24°C); Mus musculus [Moriuchi 2008]
- 35.85 mM-1 s-1 for prostaglandin H2 (in 0.1 M KPB (pH 7.0), at 24°C); Mus musculus [Moriuchi 2008]

Specific activity:
- 0.053 µmol/min/mg (prostamine F synthase activity, pH 7.0, 24°C); Sus scrofa [Moriuchi 2008]
- 0.062 µmol/min/mg (prostaglandin F synthase activity, pH 7.0, 24°C); Sus scrofa [Moriuchi 2008]
- 0.25 µmol/min/mg (prostamine F synthase activity, pH 7.0, 24°C); Mus musculus [Moriuchi 2008]
- 0.25 µmol/min/mg (substrate: tert-butyl hydroperoxide, pH 7.0, 24°C); Mus musculus [Moriuchi 2008]
- 0.28 µmol/min/mg (substrate: H2O2, pH 7.0, 24°C); Mus musculus [Moriuchi 2008]
- 0.28 µmol/min/mg (substrate: cumene hydroperoxide, pH 7.0, 24°C); Mus musculus [Moriuchi 2008]
- 0.69 µmol/min/mg (prostaglandin F synthase activity, pH 7.0, 24°C); Mus musculus [Moriuchi 2008]

Function:
- malfunction (the elevation of intraocular pressure caused by deletion of the enzyme gene likely results from a diversion of the endoperoxide precursor pathway to provide increased levels of those prostanoids known to raise intraocular pressure, namely prostaglandin D2 and thromboxane A2); Mus musculus [Bertrand 2021]
- physiological function (prostaglandin ethanolamide, i.e. prostamide, F2alpha is a COX-2-catalyzed metabolite of arachidonoyl ethanolamide (anandamide) that induces pharmacological actions in ocular tissues. Prostamide/PGF synthase catalyzes the reductions of prostamide H2 to prostamide F2alpha and PGH2 to PGF2alpha, chiefly in the central nervous system); Mus musculus [Yoshikawa 2011]
- physiological function (the enzyme serves an important regulatory role in the eye by providing prostaglandin F2alpha and prostamide F2alpha to constrain the influence of those prostanoids that raise intraocular pressure); Mus musculus [Bertrand 2021]

Expression:
- up-regulated (the expression of prostamide/PGF synthase in myelin sheaths is age-dependent during the postnatal development, between postnatal days 9 and 14 the expression of the enzyme increases dramatically and preferentially in white matter bundles); Mus musculus [Yoshikawa 2011]

Localisation:
- cytoplasm (cultured oligodendrocytes at 7 days in vitro express the enzyme in cytoplasmic processes where the enzyme is colocalized with myelin basic protein); Mus musculus [Yoshikawa 2011]
- cytosol; Mus musculus [Moriuchi 2008]
- endoplasmic reticulum; Mus musculus [Moriuchi 2008]

Source tissue:
- 3T3-L1 cell; Mus musculus [Silvestri 2013]
- adrenal gland; Mus musculus [Moriuchi 2008]
- adrenal gland (activity is the highest in spinal cord and brain followed by thymus, adrenal gland, heart, and genital organs); Mus musculus [Moriuchi 2008]
- brain; Sus scrofa, Rattus norvegicus, Mus musculus [Moriuchi 2008, Urquhart 2015, Woodward 2013]
- brain (activity is the highest in spinal cord and brain followed by thymus, adrenal gland, heart, and genital organs); Mus musculus [Moriuchi 2008]
- brain (highest activity in the spinal cord and brain); Mus musculus [Moriuchi 2008]
- brain (the enzyme is expressed preferentially in the white matter bundles of the entire central nervous system of adult mice with less marked expression in neuronal cell bodies. The enzyme is colocalized with myelin basic protein in myelin sheaths but not in axons. At the ultrastructural level, the enzyme is localized to myelin sheaths. Expression of the enzyme increases between postnatal day 9 and postnatal day 14 during the postnatal development, presumably in accordance with myelinogenesis); Mus musculus [Yoshikawa 2011]
- cecum (lowest activity in the cecum); Mus musculus [Moriuchi 2008]
- central nervous system (prostamide/PGF synthase is expressed preferentially in the white matter bundles of the entire central nervous system of adult mice with less marked expression in neuronal cell bodies); Mus musculus [Yoshikawa 2011]
- cerebellar cortex; Mus musculus [Yoshikawa 2011]
- epididymis; Mus musculus [Moriuchi 2008]
- eye; Mus musculus [Bertrand 2021]
- forebrain; Mus musculus [Iwasa 2014]
- heart; Mus musculus [Moriuchi 2008]
- heart (activity is the highest in spinal cord and brain followed by thymus, adrenal gland, heart, and genital organs); Mus musculus [Moriuchi 2008]
- kidney; Mus musculus [Moriuchi 2008]
- large intestine; Mus musculus [Moriuchi 2008]
- liver; Mus musculus [Moriuchi 2008]
- lung; Mus musculus [Moriuchi 2008]
- medulla oblongata; Mus musculus [Yoshikawa 2011]
- myelin sheath (the enzyme is colocalized with myelin basic protein in myelin sheaths but not in axons); Mus musculus [Yoshikawa 2011]
- oligodendrocyte; Mus musculus [Yoshikawa 2011, Iwasa 2014]
- oligodendrocyte (cultured oligodendrocytes at 7 days in vitro express the enzyme in cytoplasmic processes where the enzyme is colocalized with myelin basic protein); Mus musculus [Yoshikawa 2011]
- ovary; Mus musculus [Moriuchi 2008]
- ovary (activity is the highest in spinal cord and brain followed by thymus, adrenal gland, heart, and genital organs); Mus musculus [Moriuchi 2008]
- pons; Mus musculus [Yoshikawa 2011]
- spinal cord; Mus musculus, Rattus norvegicus [Yoshikawa 2011, Urquhart 2015]
- spinal cord (highest activity in the spinal cord and brain); Mus musculus [Moriuchi 2008]
- spinal cord (localized in the superficial layer of the dorsal horn, in motor neurons of the ventral horn, and in glia of the white matter of the spinal cord. Activity is the highest in spinal cord and brain followed by thymus, adrenal gland, heart, and genital organs); Mus musculus [Moriuchi 2008]
- stomach; Mus musculus [Moriuchi 2008]
- testis; Mus musculus [Moriuchi 2008]
- testis (activity is the highest in spinal cord and brain followed by thymus, adrenal gland, heart, and genital organs); Mus musculus [Moriuchi 2008]
- thymus; Mus musculus [Moriuchi 2008]
- thymus (activity is the highest in spinal cord and brain followed by thymus, adrenal gland, heart, and genital organs); Mus musculus [Moriuchi 2008]
- uterus; Mus musculus [Moriuchi 2008]
- uterus (activity is the highest in spinal cord and brain followed by thymus, adrenal gland, heart, and genital organs); Mus musculus [Moriuchi 2008]
- vas deferens; Mus musculus [Moriuchi 2008]
- vesicular gland; Mus musculus [Moriuchi 2008]
- vesicular gland (activity is the highest in spinal cord and brain followed by thymus, adrenal gland, heart, and genital organs); Mus musculus [Moriuchi 2008]
- white matter; Mus musculus [Woodward 2013]
- white matter (there is a tendency for the white matter bundles in the spinal cord, medulla oblongata, pons, and cerebellar medulla to express prostamide/PGF synthase more strongly than those in other central nervous system regions); Mus musculus [Yoshikawa 2011]

Variants:
- C44S (below 1% of wild-type activity); Mus musculus [Moriuchi 2008]
- C44S (the mutant is almost inactive with less than 1% of wild type activity); Mus musculus [Moriuchi 2008]
- C44S/C47S (below 1% of wild-type activity); Mus musculus [Moriuchi 2008]
- C44S/C47S (the mutant is almost inactive with less than 1% of wild type activity); Mus musculus [Moriuchi 2008]
- C47S (mutant shows reduced activity compared to the wild type enzyme); Mus musculus [Moriuchi 2008]
- C47S (retains 63% of wild-type activity); Mus musculus [Moriuchi 2008]

Subunits:
- x * 20000, SDS-PAGE; Sus scrofa [Moriuchi 2008]
- x * 21670, stimulation by ammonium sulfate suggests that the enzyme may be a dimer or oligomer instead of a monomer, calculated from sequence; Mus musculus [Moriuchi 2008]

Molecular weight:
- 20000 Da (SDS-PAGE); Mus musculus [Moriuchi 2008]
- 20000 Da (x * 20000, SDS-PAGE); Sus scrofa [Moriuchi 2008]
- 21670 Da (calculated from amino acid sequence); Mus musculus [Moriuchi 2008]

pH optimum:
- 7; Mus musculus [Moriuchi 2008]
- 7 (assay at); Sus scrofa [Moriuchi 2008]
- 7 (optimal pH for the prostamide F synthase activity); Mus musculus [Moriuchi 2008]

pH range:
- 6.5-8 (pH 6.5: about 50% of maximal activity, pH 8.0: about 70% of maximal activity); Mus musculus [Moriuchi 2008]

Temperature optimum:
- 24 °C (assay at); Sus scrofa, Mus musculus [Moriuchi 2008]

Cloning:
- construction of an expression plasmid using polyhistidine-tagged peptide-fused vector and mouse cDNA encoding a 201-amino acid polypeptide with molecular weight of 21669 Da and expression the protein in Escherichia coli; Mus musculus [Moriuchi 2008]
- expressed in Escherichia coli BL21(DE3) cells; Mus musculus [Moriuchi 2008]

Purification:
- Ni2+-agarose column chromatography and Q Sepharose column chromatography; Mus musculus [Moriuchi 2008]

Names used:
- PGF prostamide F synthase; Mus musculus [Moriuchi 2008]
- PM/PGFS; Mus musculus [Bertrand 2021]
- Pmpgfs; Mus musculus [Silvestri 2013]
- prostaglandin F ethanolamide synthase; Mus musculus [Moriuchi 2008]
- prostamide F synthase; Sus scrofa, Mus musculus [Moriuchi 2008]
- prostamide/PGF synthase; Sus scrofa, Mus musculus, Rattus norvegicus [Moriuchi 2008, Yoshikawa 2011, Urquhart 2015, Woodward 2013, Iwasa 2014]
- prostamide/prostaglandin F synthase; Mus musculus [Yoshikawa 2011, Silvestri 2013, Bertrand 2021]

References:
[Moriuchi 2008] Moriuchi, H.; Koda, N.; Okuda-Ashitaka, E.; Daiyasu, H.; Ogasawara, K.; Toh, H.; Ito, S.; Woodward, D.F.; Watanabe, K. Molecular characterization of a novel type of prostamide/prostaglandin F synthase, belonging to the thioredoxin-like superfamily (2008), J. Biol. Chem., 283, 792-801.
[Yoshikawa 2011] Yoshikawa, K.; Takei, S.; Hasegawa-Ishii, S.; Chiba, Y.; Furukawa, A.; Kawamura, N.; Hosokawa, M.; Woodward, D.F.; Watanabe, K.; Shimada, A. Preferential localization of prostamide/prostaglandin F synthase in myelin sheaths of the central nervous system (2011), Brain Res., 1367, 22-32.
[Urquhart 2015] Urquhart, P.; Nicolaou, A.; Woodward, D. Endocannabinoids and their oxygenation by cyclo-oxygenases, lipoxygenases and other oxygenases (2015), Biochim. Biophys. Acta, 1851, 366-376.
[Silvestri 2013] Silvestri, C.; Martella, A.; Poloso, N.J.; Piscitelli, F.; Capasso, R.; Izzo, A.; Woodward, D.F.; Di Marzo, V. Anandamide-derived prostamide F2alpha negatively regulates adipogenesis (2013), J. Biol. Chem., 288, 23307-23321.
[Woodward 2013] Woodward, D.F.; Wang, J.W.; Poloso, N.J. Recent progress in prostaglandin F2alpha ethanolamide (prostamide F2alpha) research and therapeutics (2013), Pharmacol. Rev., 65, 1135-1147.
[Iwasa 2014] Iwasa, K.; Yamamoto, S.; Takahashi, M.; Suzuki, S.; Yagishita, S.; Awaji, T.; Maruyama, K.; Yoshikawa, K. Prostaglandin F2alpha FP receptor inhibitor reduces demyelination and motor dysfunction in a cuprizone-induced multiple sclerosis mouse model (2014), Prostaglandins Leukot. Essent. Fatty Acids, 91, 175-182 .
[Bertrand 2021] Bertrand, J.A.; Woodward, D.F.; Sherwood, J.M.; Spenlehauer, A.; Silvestri, C.; Piscitelli, F.; Marzo, V.D.; Yamazaki, M.; Sakimura, K.; Inoue, Y.; Watanabe, K.; Overby, D.R. Deletion of the gene encoding prostamide/prostaglandin F synthase reveals an important role in regulating intraocular pressure (2021), Prostaglandins Leukot. Essent. Fatty Acids, 165, 102235 .